Relations of Homo sapiens CLIC1 in Comparative Toxicogenomics Database, through Pathway Commons
Gene-to-gene relations here were derived automatically, often by joining two papers through a shared chemical. They need not mean that one gene acts on the other.

CLIC1 has its expression controlled by FGF2 [PMID 37664457].
CLIC1 has its state changed by AQP7 [PMID 11972053, 32406909]; AQP9 [PMID 11972053, 19341753, 32406909]; AS3MT [PMID 28537708, 32406909]; ATOX1 [PMID 15359738, 32278528]; ATP7A [PMID 11350187, 14985339, 15359738, 15467011, 15923132, 21336677 and 5 more]; ATP7B [PMID 15359738, 16549536, 24368744, 24522273, 32278528]; CLDN3 [PMID 15359738, 23053666]; CLDN4 [PMID 15359738, 23053666]; CTSL [PMID 23968587, 32406909]; GSTO1 [PMID 16930657, 32406909]; MTHFR [PMID 15359738, 24583748]; OGA; PNP [PMID 12928150, 19248796, 32406909]; SCO1 [PMID 15359738, 21563821]; SCO2 [PMID 15359738, 21563821, 23345593]; SELENBP1 [PMID 15359738, 23720494]; SLC31A1 [PMID 15359738, 25594011, 32278528]; SLC31A2 [PMID 15359738, 24522273]; SLCO1B1 [PMID 16479312, 32406909]; SMIM1 [PMID 15359738, 23720494].
CLIC1 is affected by 1-chloro-2,4-dinitrobenzene; 4,4'-diisothiocyano-trans-stilbene-2,2'-disulfonic acid; 5-aza-2'-deoxycytidine [PMID 19294695]; Aflatoxin B2 alpha [PMID 30157460]; Arsenic [PMID 25304211]; Bisphenol B [PMID 34186270]; CD437 [PMID 12958071]; CGP 52608 [PMID 28238834]; Copper; Cuprizon [PMID 34122009]; Delta(9)-tetrahydrocannabinol [PMID 18163980]; FR900359 [PMID 37730182]; Nicotine [PMID 16949557]; Salinomycin [PMID 19682730]; Vitamin E [PMID 19244175]; aflatoxin B1 [PMID 20106945, 22100608, 30157460]; all-trans-retinoic acid [PMID 33167477]; arsenite(3-) [PMID 32406909]; artenimol; benzo[a]pyrene [PMID 22228805, 27901495, 32234424]; beta-naphthoflavone [PMID 19737606]; bisphenol A [PMID 29275510, 30903817, 31601247, 34186270, 35999755]; cadmium atom [PMID 33040242]; caffeine [PMID 31195006]; cannabidiol [PMID 34122009].
CLIC1 is affected by chloropicrin [PMID 26352163]; clozapine [PMID 34122009]; cocaine [PMID 18000554]; coumarin [PMID 35688186]; cyclosporin A [PMID 20106945, 25562108]; diuron [PMID 35967413]; doxorubicin [PMID 29803840]; enzyme inhibitor [PMID 23301498]; fonofos [PMID 22847954]; fulvestrant [PMID 31601247]; iron dichloride [PMID 35984750]; ivermectin [PMID 32959892]; leflunomide [PMID 28988120]; paracetamol [PMID 21420995, 33387578]; parathion [PMID 22847954]; ribonucleotide; rigosertib [PMID 22351695]; terbufos [PMID 22847954]; trichostatin A [PMID 19294695]; valproic acid [PMID 17292431, 25979313].
CLIC1 is in a complex with G3BP1; RORA.